Regulation of a Lymphocyte–Endothelial–IL-6 Trans-Signaling Axis by Fever-Range Thermal Stress: Hot Spot of Immune Surveillance
Regulation of a Lymphocyte–Endothelial–IL-6 Trans-Signaling Axis by Fever-Range Thermal Stress: Hot Spot of Immune Surveillance. Trupti D. Vardam, et al. Cytokine. ;39(1):84-96. PMC2756671, F1

IL-6 transduces signals via membrane-anchored gp130 molecules through a classical pathway initiated by binding to membrane-anchored IL-6Rα (mIL-6Rα) or by a transsignaling mechanism in which IL-6 associates with a soluble form of IL-6Rα (sIL-6Rα). IL-6/IL-6Rα then recruits gp130 into hexameric complexes that initiate activation of the downstream signaling molecules STAT3 and ERK-1/2. IL-6 is causal in increasing the adhesive potential of both lymphocytes and vascular endothelial cells, which leads to enhanced trafficking of lymphocytes to lymphoid organs as well as to sites of acute and chronic inflammation.

Automatic matches of the figure's words to Homo sapiens gene names (unchecked): IL6, MAPK1, STAT3, MAPK3
